Pathway: L-leucine biosynthesis
Organism: Mycobacterium bovis (strain BCG / Pasteur 1173P2)

Class: Amino-acid biosynthesis

Sub-pathway: L-leucine from 3-methyl-2-oxobutanoate
Step 2 of 4: 3-isopropylmalate dehydratase large subunit, gene leuC (BCG_3009c), UniProt A1KMY2, EC 4.2.1.33
  (2R,3S)-3-isopropylmalate = (2S)-2-isopropylmalate [RHEA:32287]
  Cofactors: [4Fe-4S] cluster
  Evidence for the pathway: by sequence model
Step 2 of 4: 3-isopropylmalate dehydratase small subunit, gene leuD (BCG_3008c), UniProt A1KMY1, EC 4.2.1.33
  (2R,3S)-3-isopropylmalate = (2S)-2-isopropylmalate [RHEA:32287]
  Evidence for the pathway: by sequence model
Step 3 of 4: 3-isopropylmalate dehydrogenase, gene leuB (BCG_3016c), UniProt A1KMY9, EC 1.1.1.85
  (2R,3S)-3-isopropylmalate + NAD(+) = 4-methyl-2-oxopentanoate + CO2 + NADH [RHEA:32271]
  Cofactors: Mg(2+), Mn(2+)
  Location: Cytoplasm
  Evidence for the pathway: by sequence model
